Involvement of FGFR4-related signaling pathways
FGF19–FGFR4 Signaling in Hepatocellular Carcinoma. Aroosha Raja, et al. Cells. 2019 Jun;8(6):536. PMC6627123, F5

Involvement of FGFR4-related signaling pathways. Involvement in cell proliferation is depicted on the far left; next to it the cell survival signaling pathway is shown, and on the right side the cell migration pathway is explained (adapted from Atlas of Genetics and Cytogenetics in Oncology and Haematology).

Candidate Homo sapiens genes, from OCR of the figure and alias matching: GAB1, FRS2, CRK, GRB2, SHB, MTOR, CYP7A1, SRC, PTEN
